# APP-FE65-LRP complex

Organism: Homo sapiens

## Subunits
Amyloid beta A4 precursor protein-binding family B member 1 (APBB1, UniProt O00213). Transcription coregulator that can have both coactivator and corepressor functions. Adapter protein that forms a transcriptionally active complex with the gamma-secretase-derived amyloid precursor protein (APP) intracellular domain. Plays a central role in the response to DNA damage by translocating to the nucleus and inducing apoptosis. May act by specifically recognizing and binding histone H2AX phosphorylated on 'Tyr-142' (H2AXY142ph) at double-strand breaks (DSBs), recruiting other pro-apoptosis factors such as MAPK8/JNK1. Required for histone H4 acetylation at double-strand breaks (DSBs). Its ability to specifically bind modified histones and chromatin modifying enzymes such as KAT5/TIP60, probably explains its trancription activation activity. Function in association with TSHZ3, SET and HDAC factors as a transcriptional repressor, that inhibits the expression of CASP4. Associates with chromatin in a region surrounding the CASP4 transcriptional start site(s).
Amyloid beta A4 protein (APP, UniProt P05067). N-APP binds TNFRSF21 triggering caspase activation and degeneration of both neuronal cell bodies (via caspase-3) and axons (via caspase-6)
Prolow-density lipoprotein receptor-related protein 1 (LRP1, UniProt Q07954). Endocytic receptor involved in endocytosis and in phagocytosis of apoptotic cells. Required for early embryonic development. Involved in cellular lipid homeostasis. Involved in the plasma clearance of chylomicron remnants and activated LRPAP1 (alpha 2-macroglobulin), as well as the local metabolism of complexes between plasminogen activators and their endogenous inhibitors. May modulate cellular events, such as APP metabolism, kinase-dependent intracellular signaling, neuronal calcium signaling as well as neurotransmission